One subsystem of OptFlux repository model iCM925, a genome-scale metabolic model of an organism that the file does not name: 1 reaction and 2 genes.

- aa + h + h2o -> acryl + nh4 in the cytoplasm. R311-RXN (EC 3.5.1.4), encoded by Cbei_2128 or Cbei_2077.

Genes: Cbei_2128, Cbei_2077

Subsystem: Styrene degradation